Functional roles, each with the reactions it catalyses.

5'-methylthioadenosine nucleosidase (EC 3.2.2.16)
  H2O + S-Adenosyl-homocysteine <=> Adenine + S-Ribosylhomocysteine (rxn00143)
  H2O + 5-Methylthioadenosine <=> Adenine + 5-Methylthio-D-ribose (rxn01021)
5-methylthioribose kinase (EC 2.7.1.100)
  ATP + 5-Methylthio-D-ribose <=> ADP + H+ + methylthioribose-1-phosphate (rxn02894)
Methylthioribose-1-phosphate isomerase (EC 5.3.1.23)
  methylthioribose-1-phosphate <=> methylthioribulose-1-phosphate (rxn03057)
Methylthioribulose-1-phosphate dehydratase (EC 4.2.1.109)
  methylthioribulose-1-phosphate => H2O + 2,3-diketo5-methylthio-1-phosphopentane (rxn05104)
2,3-diketo-5-methylthiopentyl-1-phosphate enolase
  2,3-diketo5-methylthio-1-phosphopentane <=> 2-Hydroxy-3-keto-5-methylthiopentenyl-1-phosphate (rxn05105)
2,3-diketo-5-methylthiopentyl-1-phosphate enolase-phosphatase (EC 3.1.3.77)
  2,3-diketo5-methylthio-1-phosphopentane <=> 2-Hydroxy-3-keto-5-methylthiopentenyl-1-phosphate (rxn05105)
  H2O + 2-Hydroxy-3-keto-5-methylthiopentenyl-1-phosphate => Phosphate + 1,2-dihydroxy-3-keto-5-methylthiopentene (rxn05106)
2-hydroxy-3-keto-5-methylthiopentenyl-1-phosphate phosphatase
  H2O + 2-Hydroxy-3-keto-5-methylthiopentenyl-1-phosphate => Phosphate + 1,2-dihydroxy-3-keto-5-methylthiopentene (rxn05106)
1,2-dihydroxy-3-keto-5-methylthiopentene dioxygenase (EC 1.13.11.54)
  O2 + 1,2-dihydroxy-3-keto-5-methylthiopentene => Formate + 2 H+ + 4-methylthio 2-oxobutyrate (rxn05092)
Glutamine-dependent 2-keto-4-methylthiobutyrate transaminase
  L-Glutamate + 4-methylthio 2-oxobutyrate <=> 2-Oxoglutarate + L-Methionine (rxn05108)
Branched-chain amino acid aminotransferase (EC 2.6.1.42)
  2-Oxoglutarate + L-Leucine <=> L-Glutamate + 4MOP (rxn00806)
  2-Oxoglutarate + L-Valine <=> L-Glutamate + 3-Methyl-2-oxobutanoate (rxn00903)
  2-Oxoglutarate + L-Isoleucine <=> L-Glutamate + 3MOP (rxn01575)
5'-methylthioadenosine phosphorylase (EC 2.4.2.28)
  Phosphate + 5-Methylthioadenosine <=> Adenine + methylthioribose-1-phosphate (rxn01022)

Name of this SEED subsystem: Omega-amidase
Class: Experimental Subsystems > Plant-Prokaryote DOE project